Pathway figure: P53 up-regulated modulator of apoptosis (PUMA) in ovarian development, cardiovascular and neurodegenerative diseases
Paper: The role of P53 up-regulated modulator of apoptosis (PUMA) in ovarian development, cardiovascular and neurodegenerative diseases. Mei Li. Apoptosis. 2021;26(5-6):235-247. PMC8197724, F1
Text mining of the figure suggests these Homo sapiens genes: FADD, BID, BOK, XIAP, BAX, APAF1
Text mining of the figure suggests these Mus musculus genes: Fadd, Bid, Bok, Xiap, Bax, Apaf1

Caption: Apoptosis pathways. The death receptor and mitochondrial pathways of apoptosis are shown. The mitochondrial pathway is activated by developmental cues, the endoplasmic reticulum, or other stimuli. These stimuli trigger the BH3-only proteins, which then inhibit the BCL-2-like pro-survival proteins. The inhibition of the BCL-2-like pro-survival proteins leads to the activation of BCL-2-associated X protein (BAX) and/or BCL-2 antagonist/killer (BAK). Activated BAX or BAK oligomerizes and forms pores to cause mitochondrial outer membrane permeabilization (MOMP), resulting in the release of apoptogenic molecules, including second mitochondria-derived activator of caspases (SMAC), serine protease OMI, and cytochrome c from the mitochondrial intermembrane space into the cytoplasm. Cytochrome c binds apoptotic protease-activating factor 1 (APAF 1) in the cytosol to form the apoptosome, which serves as a platform for the activation of caspase-9. Caspase-9 then activates the effector caspases (caspase-3, caspase-6, and caspase-7), which leads to cell demolition. Caspase activation can be blocked by the X-linked inhibitor of apoptosis protein (XIAP), which in turn is inhibited by the released SMAC and OMI proteins from the mitochondria. The death receptor pathway is activated when the ligands of the tumor necrosis factor family bind to their respective death receptors on the cell membrane. This results in cleavage of caspase-8, leading to the activation of effector caspases (caspase-3, caspase-6, and caspase-7) and cellular destruction. Death receptor signaling can also result in BID cleavage by caspase-8, leading to the generation of active tBID, which then engages the mitochondrial pathway
